Possible Homo sapiens genes, matched automatically to the figure's text: TEF, NFIL3, CLOCK, BMAL2, PER2, PER3, RORB, RORC

Caption: Model illustrating the regulatory role of Roraa in circadian rhythms and metabolism. This diagram depicts the interactions between the core circadian clock components (Bmal1 and Clock) and various downstream genes, including roraa, as well as their influence on metabolic pathways. Key regulatory elements, such as E-boxes, D-boxes, and ROREs, are highlighted, indicating their involvement in the transcriptional regulation of target genes. Roraa has been shown to directly influence the expression of per2 via the RORE, linking circadian control to metabolic processes. Additionally, the pathways affected by Roraa, including the PPAR signaling pathway and Ras signaling pathway, are illustrated, emphasizing its role in lipid metabolism and overall metabolic homeostasis
Paper: Direct regulation of Per2 by Roraa: insights into circadian and metabolic interplay in zebrafish. Miao Yang, et al. Cell Mol Life Sci. 2025 Dec;82(1). PMC12055712, F8
Pathway figure: Model illustrating the regulatory role of Roraa in circadian rhythms and metabolism
